Exploring the Altered Dynamics of Mammalian Central Carbon Metabolic Pathway in Cancer Cells: A Classical Control Theoretic Approach
Exploring the Altered Dynamics of Mammalian Central Carbon Metabolic Pathway in Cancer Cells: A Classical Control Theoretic Approach. Debjyoti Paul, et al. PLoS One. 2015;10(9):e0137728. PMC4569588, F5

Here, it is a hypothetical biochemical pathway.
